Dafachronic acid biosynthesis in Danio rerio (Zebrafish) (Brachydanio rerio)

Class: Steroid hormone biosynthesis

Member: Cholesterol 7-desaturase nvd, gene nvd, UniProt Q6DHJ3, EC 1.14.19.21
  cholesterol + NADPH + O2 + H(+) => 7-dehydrocholesterol + NADP(+) + 2 H2O [RHEA:45024] PMID:21632547
  cholesterol + NADH + O2 + H(+) => 7-dehydrocholesterol + NAD(+) + 2 H2O [RHEA:51644] PMID:21632547
  Cofactors: [2Fe-2S] cluster
  Location: Membrane; Multi-pass membrane protein
  Function: Catalyzes the production of 7-dehydrocholesterol (7-DHC or cholesta-5,7-dien-3beta-ol) by inserting a double bond (desaturating) at the C7-C8 single bond of cholesterol. This reaction is the first step in the synthesis of the steroid hormone Delta(7)-dafachronic acid.
  Evidence for the pathway: curator inference (PMID:21632547)
